# Exostosin-like 3 (gene EXTL3, UniProt O43909, HMDBP01701, locus 8p21); also called EXT-related protein 1, Glucuronyl-galactosyl-proteoglycan 4-alpha-N-acetylglucosaminyltransferase, Hereditary multiple exostoses gene isolog, Multiple exostosis-like protein 3, Putative tumor suppressor protein EXTL3

Organism: Homo sapiens
Type: enzyme
EC: 2.4.1.223
Location: Endoplasmic reticulum membrane; Single-pass type II membrane protein
General function: Involved in glucuronyl-galactosyl-proteoglycan 4-alpha-
Specific function: Probable glycosyltransferase (By similarity).
Domains: Exostosin (PF03016), Glyco_transf_64 (PF09258)

## Reactions
Uridine diphosphate-N-acetylglucosamine + beta-D-glucuronosyl-(1->3)-beta-D-galactosyl-(1->3)-beta-D-galactosyl-(1->4)-beta-D-xylosyl-proteoglycan = Uridine 5'-diphosphate + alpha-N-acetyl-D-glucosaminyl-(1->4)-beta-D-glucuronosyl-(1->3)-beta-D-galactosyl-(1->3)-beta-D-galactosyl-(1->4)-beta-D-xylosyl-proteoglycan (experimental data)
UDP-N-acetyl-D-glucosamine+ = UDP+ (experimental data; R05930)
UDP-N-acetyl-D-glucosamine+ = UDP+ (experimental data; R05936)

## Pathways
Glycosaminoglycan biosynthesis - heparan sulfate / heparin (map00534); heparan sulfate biosynthesis

## Associated metabolites
Uridine diphosphate-N-acetylglucosamine; Uridine 5'-diphosphate

## Gene Ontology
Biological process: positive regulation of cell growth; heparan sulfate proteoglycan biosynthetic process; activation of signaling protein activity involved in unfolded protein response
Cellular component: intrinsic to endoplasmic reticulum membrane; endoplasmic reticulum membrane; integral to membrane
Component: cell part; membrane; membrane part; intrinsic to membrane; intrinsic to endoplasmic reticulum membrane; intrinsic to organelle membrane
Function: transferase activity; transferase activity, transferring glycosyl groups; transferase activity, transferring hexosyl groups; catalytic activity
Molecular function: glucuronyl-galactosyl-proteoglycan 4-alpha-N-acetylglucosaminyltransferase activity; metal ion binding

## References
PMID 15489334, PMID 9628581, PMID 9479495, PMID 9473480, PMID 10639137